MNXR180554: JM_Cre_614

Reaction: Mitochindrial Hydroxide [side 1] + L-glutamate [side 2] = L-glutamate [side 1]
Not balanced or not checked. Transport between compartments.
Compounds:
- Mitochindrial Hydroxide (MNXM531953; seedM:cpd30000)
- L-glutamate (MNXM741173; chebi:29985), C5H8NO4, charge -1, SMILES [NH3+][C@@H](CCC(=O)[O-])C(=O)[O-]

The same reaction in each source database:
- ModelSEED rxn34102 (JM_Cre_614): L-Glutamate [inside] + Mitochindrial Hydroxide [outside] = L-Glutamate [outside]
